NUAK2 (Homo sapiens): relations recorded in PhosphoSitePlus

NUAK2 controls phosphorylation of LATS1 [PMID 15144186, 18669648, 18691976, 19369195, 19413330, 19651622 and 21 more].
NUAK2 has its phosphorylation controlled by STK11 [PMID 14976552].